Organism: Homo sapiens

Regulation collected from pathway and interaction resources:
- HNF4A (Hepatocyte nuclear factor 4-alpha) induces transcription of [this gene product] [ARACNe-GTEx, ExTRI, NTNU.Curated, PAZAR, DoRothEA confidence D; PMID 14583614]
- Binding partners, no direction known: SLC7A11 [HPRD, SPIKE; PMID 12763038, 16189514]

Intercellular roles and location: intracellular

Target: BAAT
Identifier: Q14032
Protein name: Bile acid-CoA:amino acid N-acyltransferase